Text mining of the figure suggests these Homo sapiens genes: TNF, CGAS, IRF3, IRF7

Caption: Mitochondrial damage mechanisms in AD. (A) Mitochondrial oxidative stress and ROS-mediated injury to lipids, proteins, and mtDNA. (B) Impaired mitophagy and accumulation of dysfunctional mitochondria. (C) Synaptic dysfunction caused by ATP deficiency and impaired mitochondrial trafficking. (D) Neuronal injury resulting from sustained metabolic and redox stress. (E) Mitophagy pathway, including recognition of depolarized mitochondria and lysosomal degradation. (F) ETC impairment and reduced ATP production, with Aβ-related mechanisms indicated as model-dependent. (G) Calcium dyshomeostasis, MAM dysfunction, mPTP opening, and apoptosis signaling. (H) Mitochondrial DAMP-driven neuroinflammatory amplification through microglial pathways
Paper: Mitochondrial dysfunction in Alzheimer’s disease: targeting the powerhouse with nanomedicine. Chen Kang, et al. Front Pharmacol. 2026 May 29;17(NA). PMC13260526, F1
Pathway figure: Mitochondrial damage mechanisms in AD
